Relations of Homo sapiens CCL16 in Comparative Toxicogenomics Database, through Pathway Commons
Pathway Commons computed the links between genes from records about chemicals. Many just mean that two genes share a chemical or a treatment in the cited papers.

CCL16 is affected by 17beta-estradiol [PMID 14699072]; 2-naphthylamine [PMID 18247414]; 2-palmitoylglycerol [PMID 37199045]; CGP 52608 [PMID 28238834]; N-Nitrosopyrrolidine [PMID 32234424]; Nicotine [PMID 18247414]; O-methyleugenol [PMID 32234424]; Vanadium [PMID 19000753]; aflatoxin B1 [PMID 27153756]; arsenite(3-) [PMID 23974009]; benzo[a]pyrene [PMID 18247414, 20106945, 22316170, 27901495, 32234424]; copper(II) sulfate [PMID 19549813]; cyclosporin A [PMID 25562108]; dimethyl sulfoxide [PMID 24834073]; quercetin [PMID 21632981]; sodium arsenite [PMID 29301061]; valproic acid [PMID 29154799].
CCL16 is in a complex with RORA.